a ResA protein with an internal disulfide bridge (cpd48864) in ModelSEED biochemistry

formula C10H13N4O4R4S2, charge 1; SMILES *[NH2+]C1CSSCC(C(*)=O)NC(=O)C(*)NC(=O)C(*)NC1=O

MetaCyc Oxidized-ResA-Proteins

Formed in:
- Ox-Thioredoxin + a ResA protein with reduced cysteine residues <=> Red-Thioredoxin + a ResA protein with an internal disulfide bridge (rxn57339)
Consumed in:
- Apocytochromes-c + a ResA protein with an internal disulfide bridge <=> an apo-[c-type cytochrome] with a dislufide bridge + a ResA protein with reduced cysteine residues (rxn57471)